# fluorothreonine transaldolase
EC 2.2.1.8
Class: Transferases > Transferring aldehyde or ketonic groups > Transketolases and transaldolases
Systematic name: fluoroacetaldehyde:L-threonine aldehydetransferase

[Reaction]
L-threonine + fluoroacetaldehyde = acetaldehyde + 4-fluoro-L-threonine

[Reactions in KEGG]
L-Threonine + Fluoroacetaldehyde <=> Acetaldehyde + 4-Fluoro-L-threonine (R07247)

[Substrates]
L-threonine; fluoroacetaldehyde

[Products]
acetaldehyde; 4-fluoro-L-threonine

[Comment]
A pyridoxal phosphate protein. Can also convert chloroacetaldehyde into4-chloro-L-threonine. Unlike EC 2.1.2.1, glycine hydroxymethyltransferase, does not use glycine as a substrate.

[Orthologs]
fluorothreonine transaldolase (K18847)

[History]
EC 2.2.1.8 created 2003

[References]
Murphy CD et al. Identification of a PLP-Dependent Threonine Transaldolase: A Novel Enzyme Involved in 4-Fluorothreonine Biosynthesis in Streptomyces cattleya This work was supported by the Biotechnological and Biological Sciences Research Council and the University of St Andrews. Angew Chem Int Ed Engl 40:4479-4481 (2001) PMID:12404452
Murphy CD et al. Fluorinated natural products: the biosynthesis of fluoroacetate and 4-fluorothreonine in Streptomyces cattleya. Chemosphere 52:455-61 (2003) PMID:12738270
